# Polycomb repressive complex 1, RING2-PCGF4-CBX2-PHC1 variant
Organism: Homo sapiens
Complex Portal accession: CPX-7541
Also called: RING1B-BMI1-CBX2-PHC1 complex; Canonical PRC1 complex; cPRC1.4 complex

E3 ubiquitin-protein ligase that acts as a transcriptional repressor by mediating the monoubiquitination of Lys-119 of histone H2A, compacting chromatin, stalling RNA polymerase II and transcriptionally silencing genes critical for development. CBX2 stably binds to mitotic chromosomes, recruiting the canonical PRC1 components and this may be involved in chromosomal segregation and instability. CBX2 may recognize H3K27me3 in the chromatin but this may not be the main driver of its interaction with chromatin.

Properties: The RNF2 and PCGF components associate through extensive contacts between partially hydrophilic surfaces of their RING fingers, forming a heterodimeric RING ubiquitin ligase. The Ub-like motif in RNF2 binds the CBX protein. Ub-like motifs of PCGF2/4 proteins bind PHC family members. PRC1 aggregates may form in a cooperativity-driven, hierarchical manner, for example through heterodimerization of RING1-RNF2. MBT domain (IPR004092) proteins are often found associated with these complexes.

Gene Ontology: PRC1 complex (GO:0035102); histone ubiquitin ligase activity (H2A-K119 specific) (GO:0140862); negative regulation of DNA-templated transcription (GO:0045892); chromatin (GO:0000785); heterochromatin formation (GO:0031507)

Components:
BMI1 (Polycomb complex protein BMI-1, UniProt P35226)
PHC1 (Polyhomeotic-like protein 1, UniProt P78364)
CBX2 (Chromobox protein homolog 2, UniProt Q14781)
RNF2 (E3 ubiquitin-protein ligase RING2, UniProt Q99496)

EC: 2.3.2.27
PDB structures: 2H0D, 7ND1
Evidence: biological system reconstruction evidence based on inference from background scientific knowledge used in manual assertion (ECO:0005547)
References: PMID 28087428, PMID 34009336, PMID 34680880, PMID 22325352